Reaction: Ribuloselysine + ATP = Ribuloselysine 3-phosphate + ADP
Not balanced or not checked.

The same reaction in each source database:
- SABIO-RK: ATP + Ribuloselysine = ADP + Ribuloselysine 3-phosphate

Names: protein-ribulosamine 3-kinase
EC numbers: 2.7.1.172 (protein-ribulosamine 3-kinase)
Source identifiers: SABIO-RK 12613
MetaNetX MNXR131408
